Caption: Proposed pathway for the MHC class II-mediated presentation of an intracellular influenza virus antigen to CD4 T cells, as gleaned from the new paper by Deng et al. []. Following infection, viral RNA is transcribed in the nucleus and viral proteins are then translated in the cytoplasm. Viral nucleoprotein (NP), and possibly other viral proteins, are then targeted by autophagy, which involves the generation of a phagophore via nucleation mediated by the class III phosphatidylinositol 3 kinase (PI3K) complex I (consisting in part of PI3K catalytic subunit type 3/vacuolar protein sorting 34 [PIK3C3/VPS34] and BECLIN1), and expansion and sealing of the phagophore via the E1-like ubiquitin enzyme autophagy-related 7 (ATG7), which also contributes to the conjugation of microtubule-associated protein 1A/1B-light chain 3 (LC3)-I with phosphatidylethanolamine (PE) to generate LC3-II. Typically, the autophagosome then fuses with a lysosome to form an autolysosome, leading to cargo degradation and recycling, but influenza virus blocks this step. The NP-laden autophagosome instead fuses with the MHC class II compartment (MIIC), which contains class II proteins and enzymes of the classical class II antigen processing machinery – gamma-interferon-inducible lysosomal thiol reductase (GILT), various proteases, and the peptide exchange factor H2-M. However, the contribution of this machinery to NP processing is yet to be tested. MHC class II proteins normally reach MIICs following their synthesis in the ER where they are bound by a placeholder polypeptide called invariant chain that, upon arrival in MIICs, is degraded by proteases. Following loading with NP peptide, the class II molecules traffic to the cell surface for display to CD4 T cells expressing cognate T cell receptor (TCR). Abbreviations: 3-MA, 3-methyladenine; HA, hemagglutinin; NA, neuraminidase
Paper: Cellular self-cannibalism helps immune cells fight the flu. J. Luke Postoak, et al. FEBS J. :10.1111/febs.15641. PMC8131204, F1
Pathway figure: Cellular self-cannibalism helps immune cells fight the flu
